catecholamine biosynthesis

Organism: Homo sapiens
Source: HumanCyc 17.1

Steps:
1. tetrahydrobiopterin + L-tyrosine + oxygen => L-dopa + 4α-hydroxy-tetrahydrobiopterin (EC 1.14.16.2; TYROSINE-3-MONOOXYGENASE-RXN)
   enzyme: tyrosine hydroxylase, gene not recorded; cofactors: Fe2+, tetrahydrobiopterin; activated by Fe2+ (nonallosteric), tetrahydrobiopterin (allosteric); inhibited by Co2+ (competitive), Ni2+ (competitive), a catecholamine (competitive), α-methyl-tyrosine (competitive), Zn2+ (competitive); evidence: experimental, PMID 12210722, 6127111. Note: Tyrosine hydroxylase (TH) is a ferrous iron-containing (non-heme) and tetrahydrobiopterin-dependent enzyme that catalyzes the conversion of L-tyrosine to L-dihydroxyphenylalanine (L-DOPA), the first and rate-limiting step in the biosynthesis of catecholamines [PMID 7487868]. TH has been localized by in situ hybridization to human chromosome region 11p15 [PMID 2872999]. TH is found in neurons in the brain that synthesize the catecholamine neurotransmitters dopamine, noradrenaline, or adrenaline. TH is also found in nerves and ganglia of the sympathetic nervous system and in chromaffin cells in the adrenal medulla, cells that synthesize norepinephrine. Human TH is found in several different isoforms that are generated by alternative splicing of mRNA transcripts [PMID 2882428, 2892893]. Isoform 1 (hTH1) is the most abundant species in the adrenal medulla and in the brain [PMID 2882428]. The enzyme is a homotetramer, and each subunit is composed of an N-terminal regulatory domain, a catalytic domain, and a tetramerization domain [PMID 9753429]. Recombinant hTH is rapidly activated (up to 40-fold) by binding of 1 atom of Fe(II) per subunit [PMID 1676967]. TH isozymes bind stoichiometric amounts of Fe(II) and Zn(II) with high affinity (Kd = 0.2-3 uM at pH 5.4-6.5). Similar time courses were observed for binding of Fe(II) and enzyme activation [PMID 1676967]. In purified hTH1 isoforms, H4biopterin binds at the Fe(II) active site, inducing a destabilizing conformational change in the enzyme and a pronounced transient increase (burst) in enzyme activity, with a half-time of about 20 s [PMID 10411647]. The protein is activated by phosphorylation. Potein kinase A (PKA, a cAMP-dependent kinase) phosphorylates Ser40, increasing affinity of hTH1 for H4biopterin [PMID 10411647]. Rat TH data [PMID 6133218] suggests that phosphorylation reverses inhibition by catecholamines [PMID 22545]. The enzyme is also phosphorylated by Ca2+/calmodulin-dependent protein kinase type II (Bovine TH [PMID 1671102]). Catecholamines (dopamine, norepinephrine, epinephrine) compete with the H4biopterin cofactor for binding at the Fe(II) active site; this inhibition is partially reversed by phosphorylation of Ser40 by PKA [PMID 1356768]. 2-hydroxylated metabolites of estrogens, specifically, 2-hydroxyestradiol, also compete with H4biopterin cofactor binding (data available for bovine and rat TH [PMID 22545, 6127206], respectively.
2. L-dopa + H+ => dopamine + CO2 (EC 4.1.1.28; RXN66-221)
   enzyme: dopa decarboxylase, encoded by DDC; cofactors: pyridoxal 5'-phosphate; evidence: experimental, PMID 4091266. Note: Aromatic L-amino-acid decarboxylase (AADC) is a pyridoxal 5-phosphate (PLP)-dependent enzyme that catalyzes the decarboxylation of both L-dopa and 5-hydroxy-L-tryptophan to the catecholamine dopamine and indoleamine serotonin respectively [PMID 1540578]. It is also indirectly involved in the synthesis of noradrenaline [PMID 12116187]. Originally thought to be multiple enzymes, a single gene was cloned that could act on multiple substrates. Human AADC purified from a pheochromocytoma consists of a 50 kDa protein [PMID 4091266]).The human (and rat) AADC gene undergoes alternative splicing to generate 2 transcripts with identical coding regions that generate a 480 aa protein [PMID 1540578], and a third alternative splice site in exon 3 generates a unique protein isoform of 442 aa [PMID 8848255, 7595534]. This form does not appear to catalyze serotonin synthesis or affect the activity of AADC480 [PMID 7595534].The enzyme was determined to be a homodimer [PMID 2374548, 6661425]. The human aromatic L-amino acid decarboxylase gene is localized to chromosome 7p11 [PMID 1612608]. Inhibitors include heterocyclic amines, such as 3-amino-1-methyl-5H-pyrido-(4,3-b)-indole (Ki=163 µM) and 2-amino-3-methyl-9H-pyrido-(2,3-b)-indole, which compete with pyridoxal-5-phosphate [PMID 2243617]. Clozapine used to treat dopaminergic psychosis in Parkinson's disease, can modulate AADC activity in the brains of Parkinson's patients [PMID 16415089]. AADC expression has been found in a rat insulinoma cell line and may be a β cell autoantigen in type I diabetes [PMID 7567987]. The enzyme is overexpressed at the mRNA level in prostate cancer and may have the potential to serve as a novel biomarker [PMID 18586020]. AADC deficiency is a rare inborn error that leads to a combined insufficiency of catecholamines and serotonin, associated with autonomic dysfunction, developmental delay and oculogyric crises [PMID 15079002]. Formerly EC 4.1.1.26 and EC 4.1.1.27.
3. L-ascorbate + H+ + dopamine + oxygen => (R)-noradrenaline + H2O + L-dehydro-ascorbate (EC 1.14.17.1; DOPAMINE-BETA-MONOOXYGENASE-RXN)
   enzyme: dopamine β-monooxygenase, encoded by DBH; cofactors: Cu2+, fumarate, pyrroloquinoline quinone; inhibited by L-cysteine (competitive), glutathione (competitive); evidence: experimental, PMID 14416204, 567644. Note: Dopamine β-hydroxylase (DBH) is the final enzyme in the pathway to synthesize noradrenaline, and the penultimate enzyme in adrenaline synthesis. DBH is found in noradrenergic neurons in the brain, including the locus coeruleus, and in sympathetic neurons. DBH is also found in adrenergic neurons in the brain, and in chromaffin cells in the adrenal medulla, where adrenaline is synthesized. DBH exists in both membrane-bound and soluble forms [PMID 3443096]. The gene is localized to chromosome 9q34 [PMID 3180847]. The human DBH is a large (300 Kd), tetrameric glycoprotein (75 kDa per monomer) containing 4 atoms of tightly bound copper. The holoenzyme consists of two disulfide-linked dimers [PMID 567644]. Norepinephrine deficiency is a congenital disorder resulting in severe autonomic failure which can arise from mutations in the human DBH gene [PMID 11857564]. It is characterized by a complete absence of plasma noradrenaline and adrenaline, together with increased plasma dopamine levels [PMID 16722595]. Symptoms include hypotension, muscle hypotonia, hypothermia and hypoglycemia.
4. (R)-noradrenaline + S-adenosyl-L-methionine => H+ + (R)-adrenaline + S-adenosyl-L-homocysteine (EC 2.1.1.28; RXN66-241)
   enzyme: noradrenaline N-methyltransferase, encoded by PNMT; inhibited by Mg2+, Fe2+, Cu2+; evidence: experimental, PMID 13863458, 11900856. Note: Phenethanolamine methyltransferase (PNMT) is the final enzyme in the synthesis of (R)-adrenaline (epinephrine) in small groups of brain stem neurons, and in the adrenal medulla. The enzyme was first purified from Macaca mulatta adrenal gland tissue. The cDNA has been isolated and sequenced, and the HS06868 gene was assigned to chromosome17 [PMID 3372503, 1303174]. The gene has been cloned and sequenced [PMID 2835776]. The enzyme has been purified and crystallized, and the crystal structure determined [PMID 11807261]. When expressed in transgenic mice, the protein was detected in nuclei of adrenal medullary cells and cells of the inner nuclear cell layer of the retina, prominent sites of adrenaline synthesis [PMID 2835776]. Purified enzyme was shown to also possess a beta-carboline 2N-methyltransferase activity that converts beta-carbolines, such as norharman and harman, into 2N-methylated beta-carbolinium cations, which are structural and functional analogs of the Parkinsonian-inducing toxin 1-methyl-4-phenylpyridinium cation (MPP+) [PMID 11900856]. The HS06868 gene has been associated with multiple sclerosis [PMID 11958827].

Genes (4): DDC, DBH, PNMT, TH

Identifier: PWY66-301
Synonyms: adrenaline biosynthesis; dopamine biosynthesis; noradrenaline biosynthesis
Pathway class: Hormone, Neurotransmitter, and Signaling Molecule Biosynthesis

Summary:
Background The catecholamines (norepinephrine, epinephrine and dopamine) are synthesized in the central nervous system (CNS), sympathetic nerves and the chromaffin cells of the adrenal medulla. Non-neuronal cells in the gastrointestinal tract and the kidneys are among other tissues capable of producing catecholamines. In the CNS, dopamine and norepinephrine are widely distributed, whereas epinephrine is found in relatively low concentrations. In the periphery, norepinephrine is the transmitter of the postganglionic sympathetic nervous system and dopamine is involved in the regulation of renal and gastrointestinal function. The main source of epinephrine outside of the CNS are the chromaffin cells of the adrenal medulla. About this Pathway Dopamine, norepinephrine and epinephrine are synthesized by a series of enzymes with cytoplasmic and vesicular locations. Tyrosine hydroxylase catalyzes the first and rate-limiting step in the biosynthesis of catecholamines, the conversion of L-tyrosine to L-dopa [PMID 7487868]. This biosynthetic pathway was first postulated in 1939 [PMID 13667411], and the rate-limiting step was experimentally confirmed in1964 [PMID 5836553, 14216443]. Synthesis of dopamine, norepinephrine and epinephrine terminates at different points in the pathway in a given cell-type, depending on the availability of the various biosynthetic enzymes involved in each step.
